uronate dehydrogenase
Rhea reaction RHEA:22404

Enzyme classification: EC 1.1.1.203, uronate dehydrogenase
Equation: beta-D-galacturonate + NAD(+) = D-galactaro-1,5-lactone + NADH + H(+)
Left side:
- beta-D-galacturonate [β-D-galacturonate]: CHEBI:85312; formula C6H9O7, charge -1; SMILES O=C([O-])[C@H]1O[C@@H](O)[C@H](O)[C@@H](O)[C@H]1O
- NAD(+) [NAD(1−)]: CHEBI:57540; formula C21H26N7O14P2, charge -1; SMILES NC(=O)c1ccc[n+]([C@@H]2O[C@H](COP(=O)([O-])OP(=O)([O-])OC[C@H]3O[C@@H](n4cnc5c(N)ncnc54)[C@H](O)[C@@H]3O)[C@@H](O)[C@H]2O)c1
Right side:
- D-galactaro-1,5-lactone [D-galactaro-1,5-lactone(1−)]: CHEBI:83383; formula C6H7O7, charge -1; SMILES O=C([O-])[C@H]1OC(=O)[C@H](O)[C@@H](O)[C@H]1O
- NADH [NADH(2−)]: CHEBI:57945; formula C21H27N7O14P2, charge -2; SMILES NC(=O)C1=CN([C@@H]2O[C@H](COP(=O)([O-])OP(=O)([O-])OC[C@H]3O[C@@H](n4cnc5c(N)ncnc54)[C@H](O)[C@@H]3O)[C@@H](O)[C@H]2O)C=CC1
- H(+) [hydron]: CHEBI:15378; formula H, charge 1; SMILES [H+]
Reaction SMILES (left to right): O=C([O-])[C@H]1O[C@@H](O)[C@H](O)[C@@H](O)[C@H]1O.NC(=O)C1=CC=C[N+]([C@@H]2O[C@H](COP(=O)([O-])OP(=O)([O-])OC[C@H]3O[C@@H](N4C=NC5=C4N=CN=C5N)[C@H](O)[C@@H]3O)[C@@H](O)[C@H]2O)=C1>>O=C([O-])[C@H]1OC(=O)[C@H](O)[C@@H](O)[C@H]1O.NC(=O)C1=CN([C@@H]2O[C@H](COP(=O)([O-])OP(=O)([O-])OC[C@H]3O[C@@H](N4C=NC5=C4N=CN=C5N)[C@H](O)[C@@H]3O)[C@@H](O)[C@H]2O)C=CC1.[H+]
Status: approved, chemically balanced.
Gene Ontology function: GO:0050388 uronate dehydrogenase activity
Cross-references: MetaCyc URONATE-DEHYDROGENASE-RXN; KEGG R10841

Enzymes curated in Swiss-Prot (3 proteins, 3 organisms):
- Agrobacterium fabrum (strain C58 / ATCC 33970) (Agrobacterium tumefaciens (strain C58)): udh, Uronate dehydrogenase (Q7CRQ0; experimental; PMID:19060141, PMID:19921179)
- Pseudomonas putida (strain ATCC 47054 / DSM 6125 / CFBP 8728 / NCIMB 11950 / KT2440): udh, Uronate dehydrogenase (Q88NN6; experimental; PMID:19060141)
- Pseudomonas syringae pv. tomato (strain ATCC BAA-871 / DC3000): udh, Uronate dehydrogenase (Q888H1; experimental; PMID:19060141)

Literature: PMID:19060141, PMID:21676870, PMID:19921179, PMID:22493433
